Published model iMP429_fixed: Nitrogen metabolism
Organism: an organism that the file does not name
1 reaction and 1 gene.
The model file names no subsystems; reactions are grouped by the subsystem or pathway that their identifiers have in BiGG, VMH, KEGG or MetaCyc, so a group may be only a fragment of its pathway.

reaction | equation | compartment | EC | gene rule | PMID
2 nitropropane dioxygenase | 2 2_Nitropropane + O2 -> 2 Acetone + 2 H+ + 2 Nitrite | cytosol | 1.13.11.32, 1.13.12.16 | stu0385 | -